EC 6.2.1.1: acetate-CoA ligase (BRENDA) (part 4 of 5)
Reaction: ATP + acetate + CoA = AMP + diphosphate + acetyl-CoA

Thorgersen, M.P.; Lipscomb, G.L.; Schut, G.J.; Kelly, R.M.; Adams, M.W. Deletion of acetyl-CoA synthetases I and II increases production of 3-hydroxypropionate by the metabolically-engineered hyperthermophile Pyrococcus furiosus (2014), Metab. Eng., 22C, 83-88.
Organisms: Pyrococcus furiosus
Function: malfunction (deletion of individual and multiple subunits of acetyl-CoA synthetase decreases CoA release activity for several different CoA ester substrates. Deletion of acetyl-CoA synthetases I and II increases production of 3-hydroxypropionate by the metabolically-engineered hyperthermophile Pyrococcus furiosus (containing three enzymes from the CO2 fixation cycle of the thermoacidophilic archaeon Metallosphaerasedula))
Subunits: heterotetramer (alpha2beta2)
Names used: Acetyl-CoA synthetase

Berger, S.; Welte, C.; Deppenmeier, U. Acetate activation in Methanosaeta thermophila: characterization of the key enzymes pyrophosphatase and acetyl-CoA synthetase (2012), Archaea, 2012, 315153.
Organisms: Methanothrix thermoacetophila, Methanothrix thermoacetophila DSM 6194
Protein: acsA (A0B8F1) [Methanothrix thermoacetophila, Methanothrix thermoacetophila DSM 6194]
Natural substrates and products: ATP + acetate + CoA -> AMP + diphosphate + acetyl-CoA (activation of acetate in energy metabolism) [Methanothrix thermoacetophila, Methanothrix thermoacetophila DSM 6194]
Substrates and products: ATP + acetate + CoA -> AMP + diphosphate + acetyl-CoA (activity with propionate is 1% compared to the reactivity with acetate. Butyrate does not serve as a substrate) [Methanothrix thermoacetophila, Methanothrix thermoacetophila DSM 6194]
Inhibitors (-): diphosphate (addition of 0.25 mM diphosphate results in 50% reduction of the reaction rate) [Methanothrix thermoacetophila]; no inhibition by AMP, ADP, ATP or phosphate [Methanothrix thermoacetophila]
KM: 0.0145 mM for CoA (pH 7.5, 55°C) [Methanothrix thermoacetophila]; 0.02 mM for ATP (pH 7.5, 55°C) [Methanothrix thermoacetophila]; 0.4 mM for acetate (pH 7.5, 55°C) [Methanothrix thermoacetophila]
Specific activity: 28 µmol/min/mg (pH 7.5, 55°C) [Methanothrix thermoacetophila]
Function: physiological function (activation of acetate in energy metabolism) [Methanothrix thermoacetophila]
Subunits: x * 75000, SDS-PAGE [Methanothrix thermoacetophila]
Molecular weight: 75000 Da (x * 75000, SDS-PAGE) [Methanothrix thermoacetophila]
pH optimum: 7.5 (assay at) [Methanothrix thermoacetophila]
Temperature optimum: 55 °C (assay at) [Methanothrix thermoacetophila]
Thermal stability: 55 °C (30 min, 15% loss of activity) [Methanothrix thermoacetophila]
Cloning: overexpression in Escherichia coli [Methanothrix thermoacetophila]
Names used: AMP-dependent ACS [Methanothrix thermoacetophila]; AMP-forming acetyl-CoA synthetase [Methanothrix thermoacetophila]; Mthe_1194 (locus name) [Methanothrix thermoacetophila]

Ingram-Smith, C.; Thurman, J.L.; Zimowski, K.; Smith, K.S. Role of motif III in catalysis by acetyl-CoA synthetase (2012), Archaea, 2012, 509579.
Organisms: Methanothermobacter thermautotrophicus
Protein: Q2I0L7
Substrates and products: ATP + acetate + CoA -> AMP + diphosphate + acetyl-CoA (important role for motif III (498YTAGD502) in catalysis. The highly conserved Tyr in the first position may play a key role in active-site architecture through interaction with a highly conserved active-site Gln. The invariant Asp in the fifth position plays a critical role in ATP binding and catalysis through interaction with the 2'- and 3'-OH groups of the ribose moiety of ATP)
KM: 0.08 mM for CoA (pH 7.0, 65°C, mutant enzyme G501A); 0.1 mM for CoA (pH 7.0, 65°C, mutant enzyme Y498A); 0.19 mM for CoA (pH 7.0, 65°C, wild-type enzyme); 0.24 mM for CoA (pH 7.0, 65°C, mutant enzyme T499A); 0.5-1 mM for CoA (pH 7.0, 65°C, mutant enzyme A500T); 1.4 mM for acetate (pH 7.0, 65°C, mutant enzyme G501A); 1.7 mM for ATP (pH 7.0, 65°C, mutant enzyme G501A); 1.7 mM for ATP (pH 7.0, 65°C, mutant enzyme T499A); 1.7 mM for ATP (pH 7.0, 65°C, mutant enzyme Y498A); 2.1 mM for acetate (pH 7.0, 65°C, mutant enzyme A500T); 3 mM for acetate (pH 7.0, 65°C, mutant enzyme T499A); 3.3 mM for ATP (pH 7.0, 65°C, wild-type enzyme); 3.5 mM for acetate (pH 7.0, 65°C, wild-type enzyme); 3.6 mM for ATP (pH 7.0, 65°C, mutant enzyme A500T); 7.5 mM for acetate (pH 7.0, 65°C, mutant enzyme Y498A)
kcat: 0.3 s-1 for ATP (pH 7.0, 65°C, mutant enzyme G501A); 0.3 s-1 for CoA (pH 7.0, 65°C, mutant enzyme G501A); 0.3 s-1 for acetate (pH 7.0, 65°C, mutant enzyme G501A); 0.8 s-1 for ATP (pH 7.0, 65°C, mutant enzyme T499A); 0.8 s-1 for acetate (pH 7.0, 65°C, mutant enzyme T499A); 0.8 s-1 for CoA (pH pH 7.0, 65°C, mutant enzyme T499A); 1.5 s-1 for ATP (pH 7.0, 65°C, mutant enzyme A500T); 1.5 s-1 for CoA (pH 7.0, 65°C, mutant enzyme A500T); 1.5 s-1 for acetate (pH 7.0, 65°C, mutant enzyme A500T); 1.6 s-1 for ATP (pH 7.0, 65°C, mutant enzyme Y498A); 1.6 s-1 for CoA (pH 7.0, 65°C, mutant enzyme Y498A); 1.6 s-1 for acetate (pH 7.0, 65°C, mutant enzyme Y498A); 66.6 s-1 for ATP (pH 7.0, 65°C, wild-type enzyme); 66.6 s-1 for CoA (pH 7.0, 65°C, wild-type enzyme); 66.6 s-1 for acetate (pH 7.0, 65°C, wild-type enzyme)
Variants: A498A (alteration does not significantly affect the Km for any substrate but reduces the turnover rate kcat 41fold); A500T (kcat value decreases 44fold); D502A (inactive mutant enzyme); D502E (inactive mutant enzyme); D502N (inactive mutant enzyme); G501A (two- to threefold reduced Km values for acetate, ATP and CoA. The turnover rate is over 200fold reduced); T499A (kcat value decreases 83fold); Y498F (inactive mutant enzyme)
pH optimum: 7-7.5 (assay at)
Temperature optimum: 65 °C
Cloning: expression in Escherichia coli
Names used: ACS1

Mayer, F.; Küper, U.; Meyer, C.; Daxer, S.; Müller, V.; Rachel, R.; Huber, H. AMP-forming acetyl coenzyme A synthetase in the outermost membrane of the hyperthermophilic crenarchaeon Ignicoccus hospitalis (2012), J. Bacteriol., 194, 1572-1581.
Organisms: Ignicoccus hospitalis, Ignicoccus hospitalis KIN4/IT, Ignicoccus hospitalis DSM 18386
Protein: DSM 18386 [Ignicoccus hospitalis, Ignicoccus hospitalis KIN4/IT]
Natural substrates and products: ATP + acetate + CoA -> AMP + diphosphate + acetyl-CoA [Ignicoccus hospitalis, Ignicoccus hospitalis DSM 18386, Ignicoccus hospitalis KIN4/IT]
Cofactors: ATP [Ignicoccus hospitalis]
Localisation: membrane (constitutive membrane-associated (but not an integral) protein complex, localized at the outermost membrane) [Ignicoccus hospitalis]; membrane (outermost membrane) [Ignicoccus hospitalis]
Subunits: x * 77000, SDS-PAGE [Ignicoccus hospitalis]; homooligomer (x * 77000, SDS-PAGE) [Ignicoccus hospitalis]
Molecular weight: 77000 Da (x * 77000, SDS-PAGE) [Ignicoccus hospitalis]; 670000 Da [Ignicoccus hospitalis]; 670000 Da (gel filtration) [Ignicoccus hospitalis]
Names used: ACS [Ignicoccus hospitalis]; AMP-forming acetyl coenzyme A synthetase [Ignicoccus hospitalis]; AMP-forming acetyl-CoA synthetase [Ignicoccus hospitalis]

Schäfer, T.; Schönheit, P. Maltose fermentation to acetate, CO2 and H2 in the anaerobic hyperthermophilic archaeon Pyrococcus furiosus evidence for the operation of a novel sugar fermentation pathway (1992), Arch. Microbiol., 158, 188-202 .
Organisms: Pyrococcus furiosus
Substrates and products: ATP + acetate + CoA -> AMP + diphosphate + acetyl-CoA
Source tissue: culture condition:maltose-grown cell
pH optimum: 7.2 (assay at)
Temperature optimum: 60 °C (assay at)
Names used: Acetyl-CoA synthetase

Liu, Y.; Zhang, M.; Wang, T.; Shi, X.; Li, J.; Jia, L.; Tang, H.; Zhang, L. Two acetyl-CoA synthetase isoenzymes are encoded by distinct genes in marine yeast Rhodosporidium diobovatum (2016), Biotechnol. Lett., 38, 417-423 .
Organisms: Rhodotorula diobovata, Rhodotorula diobovata MCCC 2A00023
Natural substrates and products: ATP + acetate + CoA -> AMP + diphosphate + acetyl-CoA [Rhodotorula diobovata, Rhodotorula diobovata MCCC 2A00023]
Cofactors: ATP [Rhodotorula diobovata]
Subunits: x * 63730, isoform ACS1, calculated from amino acid sequence [Rhodotorula diobovata]; x * 75610, isoform ACS2, calculated from amino acid sequence [Rhodotorula diobovata]
pI: 6 (isoform ACS2, calculated from amino acid sequence) [Rhodotorula diobovata]; 8.1 (isoform ACS1, calculated from amino acid sequence) [Rhodotorula diobovata]
Cloning: expressed in Escherichia coli BL21(DE3) cells [Rhodotorula diobovata]
Names used: Acetyl-CoA synthetase [Rhodotorula diobovata]; ACS1 (isoform) [Rhodotorula diobovata]; Acs1p [Rhodotorula diobovata]; ACS2 (isoform) [Rhodotorula diobovata]; Acs2p [Rhodotorula diobovata]

Schug, Z.T.; Peck, B.; Jones, D.T.; Zhang, Q.; Grosskurth, S.; Alam, I.S.; Goodwin, L.M.; Smethurst, E.; Mason, S.; Blyth, K.; McGarry, L.; James, D.; Shanks, E.; Kalna, G.; Saunders, R.E.; Jiang, M.; Howell, M.; Lassailly, F.; Thin, M.Z.; Spencer-Dene, B.; Stamp, G.; van den Broek, N.J.; Mackay, G.; Bulusu, V.; Kamphorst, J.J.; Tardito, S.; Strachan, D.; Harris, A.L.; Aboagye, E.O.; Critchlow, S.E.; Wakelam, M.J.; Schulze, A.; Gottlieb, E. Acetyl-CoA synthetase 2 promotes acetate utilization and maintains cancer cell growth under metabolic stress (2015), Cancer Cell, 27, 57-71 .
Organisms: Homo sapiens
Protein: ACSS2 (Q9NR19)
Natural substrates and products: ATP + acetate + CoA -> AMP + diphosphate + acetyl-CoA
Cofactors: ATP
Expression: up-regulated (enzyme expression is frequently upregulated in cancer. Hypoxia and low-serum culture conditions synergistically enhance isoforms ACSS2 expression)
Source tissue: breast tumor cell; BT-474 cell; DU-145 cell; prostate cancer cell
Names used: acetyl-CoA synthetase 2; ACSS2

Mirzaei, H.; Longo, V.D. Acetyl-CoA synthetase is a conserved regulator of autophagy and life span (2014), Cell Metab., 19, 555-557 .
Organisms: Saccharomyces cerevisiae
Natural substrates and products: ATP + acetate + CoA -> AMP + diphosphate + acetyl-CoA
Cofactors: ATP
Function: physiological function (acetyl-CoA synthetase 2 is a regulator of autophagy and lifespan)
Localisation: nucleus
Names used: Acetyl-CoA synthetase; ACS2

Bulusu, V.; Tumanov, S.; Michalopoulou, E.; van den Broek, N.J.; MacKay, G.; Nixon, C.; Dhayade, S.; Schug, Z.T.; Vande Voorde, J.; Blyth, K.; Gottlieb, E.; Vazquez, A.; Kamphorst, J.J. Acetate recapturing by nuclear acetyl-CoA synthetase 2 prevents loss of histone acetylation during oxygen and serum limitation (2017), Cell Rep., 18, 647-658 .
Organisms: Homo sapiens
Protein: ACSS2 (Q9NR19)
Natural substrates and products: ATP + acetate + CoA -> AMP + diphosphate + acetyl-CoA
Cofactors: ATP
Function: metabolism (isoform ACSS2 retains acetate to maintain histone acetylation)
Expression: up-regulated (oxygen and serum limitation increase nuclear localization of isoform ACSS2)
Localisation: nucleus
Source tissue: A-549 cell; AsPC-1 cell; BT-474 cell; HeLa cell; MDA-MB-231 cell; MDA-MB-468 cell
Names used: acetyl-CoA synthetase 2; ACSS2

Yao, L.; Guo, X.; Gui, Y. Acetyl-CoA synthetase 2 promotes cell migration and invasion of renal cell carcinoma by upregulating lysosomal-associated membrane protein 1 expression (2018), Cell. Physiol. Biochem., 45, 984-992 .
Organisms: Homo sapiens
Protein: ACSS2 (Q9NR19)
Natural substrates and products: ATP + acetate + CoA -> AMP + diphosphate + acetyl-CoA
Cofactors: ATP
Function: malfunction (decreased isoform ACSS2 expression inhibits renal cell carcinoma cell migration and invasion); physiological function (isoform ACSS2 is an important factor for promoting renal cell carcinoma development and is essential for cell migration and invasion)
Expression: up-regulated (isoform ACSS2 expression is upregulated in renal cell carcinoma cancer tissue)
Source tissue: ACHN cell; RCC 786-O cell; renal cell carcinoma cell
Names used: acetyl-CoA synthetase 2; ACSS2

Ding, J.; Holzwarth, G.; Penner, M.H.; Patton-Vogt, J.; Bakalinsky, A.T. Overexpression of acetyl-CoA synthetase in Saccharomyces cerevisiae increases acetic acid tolerance (2015), FEMS Microbiol. Lett., 362, 1-7 .
Organisms: Saccharomyces cerevisiae
Protein: ACS2 (P52910)
Natural substrates and products: ATP + acetate + CoA -> AMP + diphosphate + acetyl-CoA
Cofactors: ATP
Function: physiological function (enzyme overexpression results in higher resistance to acetic acid as measured by an increased growth rate and shorter lag phase relative to a wild type strain, suggesting that enzyme-mediated consumption of acetic acid during fermentation contributes to acetic acid detoxification)
Names used: Acetyl-CoA synthetase; acetyl-coenzyme A synthetase; ACS2

Han, X.; Shen, L.; Wang, Q.; Cen, X.; Wang, J.; Wu, M.; Li, P.; Zhao, W.; Zhang, Y.; Zhao, G. Cyclic AMP inhibits the activity and promotes the acetylation of acetyl-CoA synthetase through competitive binding to the ATP/AMP pocket (2017), J. Biol. Chem., 292, 1374-1384 .
Organisms: Salmonella enterica, Salmonella enterica G2466
Natural substrates and products: ATP + acetate + CoA -> AMP + diphosphate + acetyl-CoA [Salmonella enterica, Salmonella enterica G2466]
Substrates and products: activity determination in a coupled assay with myokinase, pyruvate kinase, and lactate dehydrogenase: SeAcs first converts acetate, CoA, and ATP to acetyl-CoA and AMP. Then, myokinase converts AMP to ADP. Pyruvate kinase converts ADP and phosphoenolpyruvate to pyruvate and ATP. Finally, lactate dehydrogenase reduces pyruvate and oxidizes NADH to NAD+ [Salmonella enterica, Salmonella enterica G2466]
Cofactors: ATP [Salmonella enterica]
Metals and ions: Mg2+ (reuqired) [Salmonella enterica]
Inhibitors (-): cAMP (cyclic AMP inhibits the activity and promotes the acetylation of acetyl-CoA synthetase through competitive binding to the highly conserved ATP/AMP binding pocket and restrains SeAcs in an open conformation. cAMP directly binds to the enzyme and inhibits its activity in a substrate-competitive manner. cAMP binding increases SeAcs acetylation by simultaneously promoting Pat-dependent acetylation and inhibiting CobB-dependent deacetylation, resulting in enhanced SeAcs inhibition) [Salmonella enterica]
Function: malfunction (cyclic AMP inhibits the activity and promotes the acetylation of acetyl-CoA synthetase through competitive binding to the ATP/AMP pocket. cAMP directly binds to the enzyme and inhibits its activity in a substrate-competitive manner. cAMP binding increases SeAcs acetylation by simultaneously promoting Pat-dependent acetylation and inhibiting CobB-dependent deacetylation, resulting in enhanced SeAcs inhibition) [Salmonella enterica]; physiological function (the high-affinity biosynthetic pathway for converting acetate to acetyl-coenzyme A (acetyl-CoA) is catalyzed by the central metabolic enzyme acetyl-coenzyme A synthetase (Acs), which is finely regulated both at the transcriptional level via cyclic AMP (cAMP)-driven trans-activation and at the post-translational level via acetylation inhibition. The cAMP contact residues are well conserved from prokaryotes to eukaryotes, suggesting a general regulatory mechanism of cAMP on Acs. cAMP generally inhibits other acyl- or aryl-CoA synthetases) [Salmonella enterica]
Variants: D411A (site-directed mutagenesis, the mutant SeAcs variant shows a nearly 10fold increased dissociation constant compared to the wild-type enzyme) [Salmonella enterica]; D500A (site-directed mutagenesis, the mutant SeAcs variant is defective in cAMP binding) [Salmonella enterica]; cAMP has no effect on acetylation promotion of the mutant SeAcs enzymes [Salmonella enterica]; N521A (site-directed mutagenesis, the mutant SeAcs variant shows a higher dissociation constant compared to the wild-type enzyme) [Salmonella enterica]; Q415A (site-directed mutagenesis, the mutant SeAcs variant is defective in cAMP binding) [Salmonella enterica]; R515A (site-directed mutagenesis, the mutant SeAcs variant shows a nearly 10fold increased dissociation constant compared to the wild-type enzyme) [Salmonella enterica]; T416A (site-directed mutagenesis, the mutant SeAcs variant shows a higher dissociation constant compared to the wild-type enzyme) [Salmonella enterica]; W413A (site-directed mutagenesis, the mutant SeAcs variant is defective in cAMP binding) [Salmonella enterica]
pH optimum: 7.5 (assay at) [Salmonella enterica]
Temperature optimum: 37 °C (assay at) [Salmonella enterica]
Crystal structure: purified recombinant enzyme SeAcs in complex with cAMP and CoA, X-ray diffraction structure determination and analysis at 1.65 A resolution [Salmonella enterica]
Cloning: gene acs, recombinant expression of His-tagged wild-type and mutant enzymes in Salmonella enterica strain G2466 [Salmonella enterica]
Purification: recombinant His-tagged wild-type and mutant enzymes from Salmonella enterica strain G2466 by nickel affinity chromatography [Salmonella enterica]
Names used: Acetyl-CoA synthetase [Salmonella enterica]; acetyl-coenzyme A synthetase [Salmonella enterica]; ACS [Salmonella enterica]; SeAcs [Salmonella enterica]

Tajima, K.; Han, X.; Hashimoto, Y.; Satoh, Y.; Satoh, T.; Taguchi, S. Invitro synthesis of polyhydroxyalkanoates using thermostable acetyl-CoA synthetase, CoA transferase, and PHA synthase from thermotorelant bacteria (2016), J. Biosci. Bioeng., 122, 660-665 .
Organisms: Pelotomaculum thermopropionicum, Pelotomaculum thermopropionicum JCM10971
Natural substrates and products: ATP + acetate + CoA -> AMP + diphosphate + acetyl-CoA [Pelotomaculum thermopropionicum, Pelotomaculum thermopropionicum JCM10971]
Cofactors: ATP [Pelotomaculum thermopropionicum]
pH optimum: 9 [Pelotomaculum thermopropionicum]
Temperature optimum: 60 °C [Pelotomaculum thermopropionicum]
Thermal stability: 72 °C (the enzyme shows long-term stability at 45°C for at least 72 h) [Pelotomaculum thermopropionicum]
Cloning: expressed in Escherichia coli BL21 cells [Pelotomaculum thermopropionicum]
Purification: Ni-NTA agarose column chromatography [Pelotomaculum thermopropionicum]
Names used: acetyl CoA synthetase [Pelotomaculum thermopropionicum]; ACS [Pelotomaculum thermopropionicum]

Jin, H.; Liang, M.; Jiang, J. Cloning, expression, purification, and activity assay of acetyl-CoA synthetase from Dunaliella tertiolecta (2017), Mod. Food Sci. Technol., 33, 67-73 .
Organisms: Dunaliella tertiolecta
Natural substrates and products: ATP + acetate + CoA -> AMP + diphosphate + acetyl-CoA
Cofactors: ATP
Cloning: expressed in Escherichia coli BL21(DE3) cells
Purification: nickel ion affinity chromatography
Names used: acetyl CoA synthetase; acetyl-coenzyme A synthetase; ACS

You, D.; Wang, M.M.; Ye, B.C. Acetyl-CoA synthetases of Saccharopolyspora erythraea are regulated by the nitrogen response regulator GlnR at both transcriptional and post-translational levels (2017), Mol. Microbiol., 103, 845-859 .
Organisms: Saccharopolyspora erythraea, Saccharopolyspora erythraea NRRL23338
Natural substrates and products: ATP + acetate + CoA -> AMP + diphosphate + acetyl-CoA [Saccharopolyspora erythraea, Saccharopolyspora erythraea NRRL23338]
Cofactors: ATP [Saccharopolyspora erythraea]
KM: 2.9 mM for acetate (isoform Acs3, at pH 7.7 and 37°C) [Saccharopolyspora erythraea]; 3.3 mM for acetate (isoform Acs2, at pH 7.7 and 37°C) [Saccharopolyspora erythraea]; 4.5 mM for acetate (isoform Acs1, at pH 7.7 and 37°C) [Saccharopolyspora erythraea]
kcat: 33.5 s-1 for acetate (isoform Acs2, at pH 7.7 and 37°C) [Saccharopolyspora erythraea]; 52.7 s-1 for acetate (isoform Acs3, at pH 7.7 and 37°C) [Saccharopolyspora erythraea]; 77.5 s-1 for acetate (isoform Acs1, at pH 7.7 and 37°C) [Saccharopolyspora erythraea]
kcat/KM: 10 mM-1 s-1 for acetate (isoform Acs2, at pH 7.7 and 37°C) [Saccharopolyspora erythraea]; 17 mM-1 s-1 for acetate (isoform Acs1, at pH 7.7 and 37°C) [Saccharopolyspora erythraea]; 18 mM-1 s-1 for acetate (isoform Acs3, at pH 7.7 and 37°C) [Saccharopolyspora erythraea]
Variants: K615Q (the mutant of isoform Acs3 retains 10% of wild type activity) [Saccharopolyspora erythraea]; K615R (the mutant of isoform Acs3 retains 10% of wild type activity) [Saccharopolyspora erythraea]; K620Q (the mutant of isoform Acs1 retains 10% of wild type activity) [Saccharopolyspora erythraea]; K620R (the mutant of isoform Acs1 retains 10% of wild type activity) [Saccharopolyspora erythraea]
Cloning: expressed in Escherichia coli BL21(DE3) cells [Saccharopolyspora erythraea]
Purification: Ni-NTA agarose column chromatography [Saccharopolyspora erythraea]
Names used: acetyl CoA synthetase [Saccharopolyspora erythraea]; acsA1 (isoform) [Saccharopolyspora erythraea]; AcsA2 (isoform) [Saccharopolyspora erythraea]; AcsA3 (isoform) [Saccharopolyspora erythraea]; AMP-forming acetyl-CoA synthetase [Saccharopolyspora erythraea]

VanDrisse, C.M.; Escalante-Semerena, J.C. In Streptomyces lividans, acetyl-CoA synthetase activity is controlled by O-serine and Nepsilon-lysine acetylation (2018), Mol. Microbiol., 107, 577-594 .
Organisms: Streptomyces lividans
Natural substrates and products: ATP + acetate + CoA -> AMP + diphosphate + acetyl-CoA
Cofactors: ATP
Inhibitors (-): when the enzyme is acetylated, it loses about 20% activity compared to the non-acetylated control
Post-translational modification: acetylation
Variants: S608T (when mutant enzyme S608T is acetylated, it loses about 80% activity compared to the wild type)
Subunits: x * 72000, His6-tagged enzyme, SDS-PAGE
Cloning: expressed in Escherichia coli C41(DE3) cells
Purification: Ni-NTA resin column chromatography, and Superdex 200 gel filtration
Names used: Acetyl-CoA synthetase; ACS

Mews, P.; Donahue, G.; Drake, A.M.; Luczak, V.; Abel, T.; Berger, S.L. Acetyl-CoA synthetase regulates histone acetylation and hippocampal memory (2017), Nature, 546, 381-386 .
Organisms: Mus musculus
Natural substrates and products: ATP + acetate + CoA -> AMP + diphosphate + acetyl-CoA
Cofactors: ATP
Function: malfunction (in adult mice, attenuation of hippocampal isoform ACSS2 expression impairs long-term spatial memory); physiological function (the enzyme regulates histone acetylation and hippocampal memory)
Localisation: nucleus
Source tissue: CAD cell; hippocampus; neuron
Names used: Acetyl-CoA synthetase; ACSS2

Tucker, A.C.; Escalante-Semerena, J.C. Determinants within the C-terminal domain of Streptomyces lividans acetyl-CoA synthetase that block acetylation of its active site lysine in vitro by the protein acetyltransferase (Pat) enzyme (2014), PLoS ONE, 9, e99817 .
Organisms: Salmonella enterica, Streptomyces lividans
Natural substrates and products: ATP + acetate + CoA -> AMP + diphosphate + acetyl-CoA [Salmonella enterica, Streptomyces lividans]
Cofactors: ATP [Salmonella enterica, Streptomyces lividans]
Post-translational modification: acetylation [Salmonella enterica]; acetylation (the enzyme is poorly acetylated in vitro by the Streptomyces lividans protein acetyltransferase Pat) [Streptomyces lividans]
Cloning: expressed in Escherichia coli C41(DE3) cells [Salmonella enterica, Streptomyces lividans]
Names used: Acetyl-CoA synthetase [Salmonella enterica, Streptomyces lividans]; ACS [Salmonella enterica, Streptomyces lividans]; Acyl-CoA synthetase [Salmonella enterica, Streptomyces lividans]; AMP-forming CoA ligase [Salmonella enterica, Streptomyces lividans]

Vysochan, A.; Sengupta, A.; Weljie, A.M.; Alwine, J.C.; Yu, Y. ACSS2-mediated acetyl-CoA synthesis from acetate is necessary for human cytomegalovirus infection (2017), Proc. Natl. Acad. Sci. USA, 114, E1528-E1535 .
Organisms: Homo sapiens
Protein: ACSS2 (Q9NR19)
Natural substrates and products: ATP + acetate + CoA -> AMP + diphosphate + acetyl-CoA
Cofactors: ATP
Function: physiological function (enzyme-mediated acetyl-CoA synthesis from acetate is necessary for human cytomegalovirus infection and can compensate for the loss of ATP-citrate lyase)
Localisation: cytoplasm; nucleus
Source tissue: fibroblast; fibroblast cell line (the CRISPR/Cas9 system is used to create an ACLY-KO human fibroblast (HF) cell line called C9); foreskin
Names used: acetyl-CoA synthetase short-chain family member 2; ACSS2

Barnhart, E.P.; McClure, M.A.; Johnson, K.; Cleveland, S.; Hunt, K.A.; Fields, M.W. Potential role of acetyl-CoA synthetase (acs) and malate dehydrogenase (mae) in the evolution of the acetate switch in Bacteria and Archaea (2015), Sci. Rep., 5, 12498 .
Organisms: Methanosarcina acetivorans
Natural substrates and products: ATP + acetate + CoA -> AMP + diphosphate + acetyl-CoA
Cofactors: ATP
Names used: AMP acetyl-coenzyme A synthetase; AMP-Acs

Liang, M.H.; Qv, X.Y.; Jin, H.H.; Jiang, J.G. Characterization and expression of AMP-forming acetyl-CoA synthetase from Dunaliella tertiolecta and its response to nitrogen starvation stress (2016), Sci. Rep., 6, 23445 .
Organisms: Dunaliella tertiolecta
Protein: A0A144QFN1
Natural substrates and products: ATP + acetate + CoA -> AMP + diphosphate + acetyl-CoA
Substrates and products: ATP + potassium acetate + CoA -> AMP + acetyl-CoA + potassium diphosphate; ATP + sodium acetate + CoA -> AMP + acetyl-CoA + sodium diphosphate
Cofactors: ATP
KM: 3.59 mM for potassium acetate (at pH 8.0 and 37°C); 4.66 mM for Sodium acetate (at pH 8.0 and 37°C)
Specific activity: 0.885 µmol/min/mg (crude extract, at pH 8.0 and 37°C); 52.873 µmol/min/mg (after 59.7fold purification, at pH 8.0 and 37°C)
Localisation: plasma membrane
Subunits: x * 100000, thiordeoxin-tagged enzyme, SDS-PAGE; x * 79720, calculated from amino acid sequence
pH optimum: 8
Temperature optimum: 37 °C
pI: 6.7 (isoelectric focusing)
Cloning: expressed in Escherichia coli BL21(DE3) cells
Purification: HisTrap affinity column chromatography
Names used: ACS; AMP-forming acetyl-CoA synthetase; AMP-forming ACS

Cao, S.; Li, H.; Yao, X.; Li, L.; Jiang, L.; Zhang, Q.; Zhang, J.; Liu, D.; Lu, H. Enzymatic characterization of two acetyl-CoA synthetase genes from Populus trichocarpa (2016), SpringerPlus, 5, 818 .
Organisms: Populus trichocarpa
Natural substrates and products: ATP + acetate + CoA -> AMP + diphosphate + acetyl-CoA
Substrates and products: ATP + sodium acetate + CoA -> AMP + acetyl-CoA + sodium diphosphate
Cofactors: ATP
KM: 0.25 mM for Sodium acetate (isoform ACS1, at pH 7.8 and 25°C); 0.72 mM for Sodium acetate (isoform ACS2, at pH 7.8 and 25°C)
Source tissue: leaf (highest expression); phloem; root; xylem
Subunits: x * 50000, isoform ACS2, SDS-PAGE; x * 60000, isoform ACS1, SDS-PAGE
pH optimum: 7.5 (isoform ACS1); 8 (isoform ACS2)
pH range: 5-9 (isoform ACS1 shows high levels of activity in a pH range of 7.0-8.0. Isoform ACS2 shows high levels of activity in a pH range of 7.5-8.5. Little activity is detected for either isoform ACS1 or ACS2 at pH levels below 5.0 or above 9.0)
Temperature optimum: 35 °C
Temperature range: 15-55 °C (the enzyme activity is more than 90% of maximum over a broad temperature range between 25 and 40°C, and both recombinant isoform proteins retain more than 60% of their maximum enzymatic activity at temperatures between 15 and 45°C. Isoform ACS1 enzyme activity decreases to 12% of its maximum at 55°C)
pI: 8.7 (isoform ACS2, isoelectric focusing); 8.8 (isoform ACS1, isoelectric focusing)
Cloning: expressed in Escherichia coli BL21 cells
Purification: Ni-NTA column chromatography
Names used: Acetyl-CoA synthase; ACS1 (isoform); ACS2 (isoform)

Sofeo, N.; Hart, J.H.; Butler, B.; Oliver, D.J.; Yandeau-Nelson, M.D.; Nikolau, B.J. Altering the substrate specificity of acetyl-CoA synthetase by rational mutagenesis of the carboxylate binding pocket (2019), ACS Synth. Biol., 8, 1325-1336.
Organisms: Arabidopsis thaliana
Natural substrates and products: ATP + acetate + CoA -> AMP + diphosphate + acetyl-CoA
Substrates and products: AMP + butyrate + CoA -> AMP + diphosphate + butyryl-CoA (substrate for mutant enzymes T324G, V399A/W427G, T324G, T324G/V399A/W427G, and W427A); ATP + 3-methylvalerate + CoA -> AMP + diphosphate + 3-methylvaleryl-CoA (substrate for mutant enzymes T324V, T324G, T324G/V399A/W427G, and I323A/V399A/W427G, and I323A/V399G/W427G); ATP + 4-methylhexanoate + CoA -> AMP + diphosphate + 4-methylhexanoyl-CoA (substrate for mutant enzyme T324G/V399A/W427G); ATP + 4-methylvalerate + CoA -> AMP + diphosphate + 4-methylvaleryl-CoA (substrate for mutant enzymes T324G, T324G/V399A/W427G, and I323A/V399A/W427G, I323A/V399G/W427G, and T324S/V399A/W427G); ATP + heptanoate + CoA -> AMP + diphosphate + heptanoyl-CoA (substrate for mutant enzymes W427G, V399A/W427G, T324G/V399A/W427G, and I323A/V399A/W427G, and I323A/V399G/W427G); ATP + hexanoate + CoA -> AMP + diphosphate + hexanoyl-CoA (substrate for mutant enzymes W427G, V399A/W427G, T324G/V399A/W427G, and I323A/V399A/W427G, and I323A/V399G/W427G); ATP + isobutyrate + CoA -> AMP + diphosphate + isobutyryl-CoA (substrate for mutant enzymes T324V, T324G, T324G/V399A/W427G, and I323A/V399A/W427G); ATP + octanoate + CoA -> AMP + diphosphate + octanoyl-CoA (substrate for mutant enzymes W427G, V399A/W427G, T324G/V399A/W427G, and I323A/V399A/W427G, and I323A/V399G/W427G); ATP + propionate + CoA -> AMP + diphosphate + propionyl-CoA (the wild type enzyme shows weak activity with propionate. The catalytic efficiency is approximately 55fold higher with acetate than propionate); ATP + valerate + CoA -> AMP + diphosphate + valeryl-CoA (substrate for mutant enzymes W427G, V399A/W427G, T324G/V399A/W427G, and I323A/V399A/W427G, I323A/V399A/W427G, and T324S/V399G/W427G); the wild type enzyme shows no activity with butyrate, isobutyrate, valerate, 3-methylvalerate, 4-methylvalerate, hexanoate, heptanoate, and octanoate
Metals and ions: Mg2+ (6 mM used in assay conditions)
KM: 0.04 mM for 3-methylvalerate (mutant enzyme T324G, purified with Tris-HCl buffer, at pH 7.5 and 37°C); 0.042 mM for acetate (mutant enzyme T324V, purified with Tris-HCl buffer, at pH 7.5 and 37°C); 0.07 mM for 4-methylvalerate (mutant enzyme T324G, purified with Tris-HCl buffer, at pH 7.5 and 37°C); 0.12 mM for acetate (wild type enzyme, purified with HEPES buffer, at pH 7.5 and 37°C); 0.13 mM for hexanoate (mutant enzyme T324G/V399A/W427G, purified with HEPES buffer, at pH 7.5 and 37°C); 0.15 mM for Isobutyrate (mutant enzyme T324G, purified with Tris-HCl buffer, at pH 7.5 and 37°C); 0.18 mM for acetate (mutant enzyme T324G, purified with Tris-HCl buffer, at pH 7.5 and 37°C); 0.19 mM for Butyrate (mutant enzyme T324G, purified with Tris-HCl buffer, at pH 7.5 and 37°C); 0.22 mM for 4-methylvalerate (mutant enzyme T324G/V399A/W427G, purified with HEPES buffer, at pH 7.5 and 37°C); 0.25 mM for 4-methylhexanoate (mutant enzyme T324G/V399A/W427G, purified with HEPES buffer, at pH 7.5 and 37°C); 0.27 mM for acetate (wild type enzyme, purified with Tris-HCl buffer, at pH 7.5 and 37°C); 0.4 mM for valerate (mutant enzyme T324G/V399A/W427G, purified with HEPES buffer, at pH 7.5 and 37°C); 0.58 mM for hexanoate (mutant enzyme I323A/V399A/W427G, purified with HEPES buffer, at pH 7.5 and 37°C); 0.62 mM for propionate (mutant enzyme T324V, purified with Tris-HCl buffer, at pH 7.5 and 37°C); 0.71 mM for Heptanoate (mutant enzyme T324G/V399A/W427G, purified with HEPES buffer, at pH 7.5 and 37°C); 1 mM for 4-methylhexanoate (mutant enzyme I323A/V399A/W427G, purified with HEPES buffer, at pH 7.5 and 37°C); 1.05 mM for Heptanoate (mutant enzyme I323A/V399A/W427G, purified with HEPES buffer, at pH 7.5 and 37°C); 1.2 mM for 4-methylvalerate (mutant enzyme I323A/V399G/W427G, purified with HEPES buffer, at pH 7.5 and 37°C); 1.2 mM for 4-methylvalerate (mutant enzyme T324S/V399A/W427G, purified with HEPES buffer, at pH 7.5 and 37°C); 1.2 mM for acetate (mutant enzyme W427F, purified with HEPES buffer, at pH 7.5 and 37°C); 1.5 mM for Butyrate (mutant enzyme V399A/W427G, purified with Tris-HCl buffer, at pH 7.5 and 37°C); 1.5 mM for 3-methylvalerate (mutant enzyme I323A/V399A/W427G, purified with HEPES buffer, at pH 7.5 and 37°C); 1.5 mM for valerate (mutant enzyme T324S/V399A/W427G, purified with HEPES buffer, at pH 7.5 and 37°C); 1.6 mM for Isobutyrate (mutant enzyme W427S, purified with HEPES buffer, at pH 7.5 and 37°C); 1.9 mM for acetate (mutant enzyme W427A, purified with HEPES buffer, at pH 7.5 and 37°C); 2-3 mM for propionate (mutant enzyme W427A, purified with HEPES buffer, at pH 7.5 and 37°C); 2.1 mM for Isobutyrate (mutant enzyme T324V, purified with Tris-HCl buffer, at pH 7.5 and 37°C); 2.1 mM for Octanoate (mutant enzyme T324G/V399A/W427G, purified with HEPES buffer, at pH 7.5 and 37°C); 2.1 mM for valerate (mutant enzyme I323A/V399G/W427G, purified with HEPES buffer, at pH 7.5 and 37°C); 2.3 mM for valerate (mutant enzyme I323A/V399A/W427G, purified with HEPES buffer, at pH 7.5 and 37°C); 2.4 mM for Octanoate (mutant enzyme I323A/V399G/W427G, purified with HEPES buffer, at pH 7.5 and 37°C); 2.7 mM for 3-methylvalerate (mutant enzyme T324G/V399A/W427G, purified with HEPES buffer, at pH 7.5 and 37°C); 2.9 mM for Butyrate (mutant enzyme W427G, purified with Tris-HCl buffer, at pH 7.5 and 37°C); 3.01 mM for 3-methylvalerate (mutant enzyme I323A/V399G/W427G, purified with HEPES buffer, at pH 7.5 and 37°C); 3.1 mM for acetate (mutant enzyme V399A, purified with Tris-HCl buffer, at pH 7.5 and 37°C); 3.1 mM for propionate (mutant enzyme V399A, purified with Tris-HCl buffer, at pH 7.5 and 37°C); 3.2 mM for propionate (mutant enzyme T324G, purified with Tris-HCl buffer, at pH 7.5 and 37°C); 4 mM for propionate (wild type enzyme, purified with Tris-HCl buffer, at pH 7.5 and 37°C); 4 mM for valerate (mutant enzyme V399A/W427G, purified with Tris-HCl buffer, at pH 7.5 and 37°C); 4.1 mM for Octanoate (mutant enzyme I323A/V399A/W427G, purified with HEPES buffer, at pH 7.5 and 37°C)
KM: 4.3 mM for 4-methylvalerate (mutant enzyme I323A/V399A/W427G, purified with HEPES buffer, at pH 7.5 and 37°C); 4.5 mM for Butyrate (mutant enzyme I323A/V399G/W427G, purified with HEPES buffer, at pH 7.5 and 37°C); 5 mM for Heptanoate (mutant enzyme I323A/V399G/W427G, purified with HEPES buffer, at pH 7.5 and 37°C); 5.1 mM for Butyrate (mutant enzyme W427A, purified with HEPES buffer, at pH 7.5 and 37°C); 5.8 mM for Heptanoate (mutant enzyme V399A/W427G, purified with Tris-HCl buffer, at pH 7.5 and 37°C); 6.3 mM for Octanoate (mutant enzyme V399A/W427G, purified with Tris-HCl buffer, at pH 7.5 and 37°C); 6.5 mM for valerate (mutant enzyme W427G, purified with Tris-HCl buffer, at pH 7.5 and 37°C); 7.3 mM for hexanoate (mutant enzyme V399A/W427G, purified with Tris-HCl buffer, at pH 7.5 and 37°C); 7.8 mM for acetate (mutant enzyme T324G/V399A/W427G, purified with HEPES buffer, at pH 7.5 and 37°C); 7.8 mM for hexanoate (mutant enzyme I323A/V399G/W427G, purified with HEPES buffer, at pH 7.5 and 37°C); 8.9 mM for acetate (mutant enzyme W427S, purified with HEPES buffer, at pH 7.5 and 37°C); 10 mM for Heptanoate (mutant enzyme W427G, purified with Tris-HCl buffer, at pH 7.5 and 37°C); 10 mM for acetate (mutant enzyme W427V, purified with HEPES buffer, at pH 7.5 and 37°C); 10.8 mM for acetate (mutant enzyme W427G, purified with Tris-HCl buffer, at pH 7.5 and 37°C); 12.6 mM for hexanoate (mutant enzyme W427G, purified with Tris-HCl buffer, at pH 7.5 and 37°C); 14 mM for acetate (mutant enzyme W427H, purified with HEPES buffer, at pH 7.5 and 37°C); 16 mM for Butyrate (mutant enzyme T324S/V399A/W427G, purified with HEPES buffer, at pH 7.5 and 37°C); 20 mM for Butyrate (mutant enzyme T324G/V399A/W427G, purified with HEPES buffer, at pH 7.5 and 37°C); 31 mM for propionate (mutant enzyme V399A/W427G, purified with Tris-HCl buffer, at pH 7.5 and 37°C); 37.5 mM for propionate (mutant enzyme W427G, purified with Tris-HCl buffer, at pH 7.5 and 37°C); 38 mM for propionate (mutant enzyme W427V, purified with HEPES buffer, at pH 7.5 and 37°C); 44 mM for acetate (mutant enzyme V399A/W427G, purified with Tris-HCl buffer, at pH 7.5 and 37°C); 48 mM for Octanoate (mutant enzyme W427G, purified with Tris-HCl buffer, at pH 7.5 and 37°C); 98 mM for propionate (mutant enzyme T324G/V399A/W427G, purified with HEPES buffer, at pH 7.5 and 37°C); 98 mM for propionate (mutant enzyme I323A/V399A/W427G, purified with HEPES buffer, at pH 7.5 and 37°C); 110 mM for Isobutyrate (mutant enzyme I323A/V399A/W427G, purified with HEPES buffer, at pH 7.5 and 37°C); 125 mM for 3-methylvalerate (mutant enzyme T324V, purified with Tris-HCl buffer, at pH 7.5 and 37°C); 219 mM for Isobutyrate (mutant enzyme T324G/V399A/W427G, purified with HEPES buffer, at pH 7.5 and 37°C)